Organism: Homo sapiens
Source: CORUM
Cell line: COS-1 cells
Purification: far western blotting; nuclear translocation assay
Reference: PMID 8670870

Subunits (2):
- THRA (thyroid hormone receptor alpha): Thyroid hormone receptor alpha
- NCOA2 (nuclear receptor coactivator 2): Nuclear receptor coactivator 2

Complex: NCOA2-THRA complex
Agonist dependent interaction of NCOA2 was observed for thyroid hormone receptor alpha (THRA) and other nuclear hormone receptors.
Synonyms: NCOA2-NR1A1 complex
Functions: nucleus; regulation of DNA-templated transcription; cellular response to hormone stimulus; cellular response to thyroid hormone stimulus
Drugs: liothyronine (T3) was shown to increase the formation of the NCOA2-THRA complex (PMID: 8670870). However, NCOA2 did not increase the transactivation activity of THRA.
